Amino-acid biosynthesis: steps and enzymes across species

Class: Amino-acid biosynthesis. Curated in 2 organisms.

Members:
- L-aspartate semialdehyde sulfurtransferase (EC 2.8.1.16), 2 proteins: L-aspartate 4-semialdehyde + reduced 2[4Fe-4S]-[ferredoxin] + hydrogen sulfide + 3 H(+) = oxidized 2[4Fe-4S]-[ferredoxin] + L-homocysteine + H2O
- L-aspartate semialdehyde sulfurtransferase iron-sulfur subunit, 2 proteins
- Phosphomannomutase (EC 5.4.2.8), 1 protein: alpha-D-mannose 1-phosphate = D-mannose 6-phosphate
